Transcription factor: PATZ1 (POZ/BTB and AT hook containing zinc finger 1)
Species: Homo sapiens
Database: CollecTRI
Content: signed transcription factor to target gene interactions collected from curated and text-mined resources

Activated targets (3):
- FGF4 (fibroblast growth factor 4): GEREDB; PMID 10669750
- TPSAB1 (tryptase alpha/beta 1): GEREDB; PMID 11751862
- MYC (MYC proto-oncogene, bHLH transcription factor): ExTRI, NTNU curated; PMID 10669750

Repressed targets (1):
- BCL6 (BCL6 transcription repressor): ExTRI, NTNU curated; PMID 22493480

Targets with no sign in the literature, counted as activated by default (8):
- TPSB2 (tryptase beta 2): ExTRI; PMID 11751862
- STK36 (serine/threonine kinase 36): ExTRI; PMID 24336083
- CD8A (CD8 subunit alpha): ExTRI, GEREDB; PMID 16491076, 20383150
- RNF4 (ring finger protein 4): ExTRI; PMID 10713105, 11719514
- TP53 (tumor protein p53): ExTRI; PMID 24336083
- BAX (BCL2 associated X, apoptosis regulator): ExTRI; PMID 24336083
- CDKN2A (cyclin dependent kinase inhibitor 2A): HTRI; PMID 19340300
- PRKAR1A (protein kinase cAMP-dependent type I regulatory subunit alpha): ExTRI; PMID 20026299
